Pathway figure: AXL confers cell migration and invasion by hijacking a PEAK1-regulated focal adhesion protein network
Paper: AXL confers cell migration and invasion by hijacking a PEAK1-regulated focal adhesion protein network. Afnan Abu-Thuraia, et al. Nat Commun. 2020;11:3586. PMC7368075, F2
Candidate Homo sapiens genes, from OCR of the figure and alias matching: AXL, EGFR, TH, LPXN, RPLP2, DPYSL3, ARHGEF17, HSF1, ZC3HAV1, SIPA1L1, KIF23, DOCK7, PTK2, CPEB4, RBM17, SCAF1, CDC42EP2, AFAP1, APBB1IP, SSH3, FLOT2, ARHGEF7, ARHGAP31, MYH10, PXN, RBM15B, ARHGEF2, LEO1, PNN, PEAK1, SLK, NEDD9, DAPK3, NUCLEOLIN, ANLN, RAB10, CORO1C, DST, EPB41L2, VCL, PCBP1, DOCK2, ABL1, CLASP1, SORBS2, AHNAK, PALLD, ACTN3, ZYX, RBBP6, LMOD1, ENAH, AKAP12, NUP153, LIMD1, ADAR, ARAP1, ATXN2L, RPS27, DENR, SYNPO2, CRK, VIM, LARP6, SORBS3, CASS4, PLEC, PHACTR4, SNTB2, LPP, SVIL, MARCKS, IWS1, SMG1, RPLP0, SDCBP, LASP1, WASL, NTRK3, ARHGAP35, OPHN1, PHACTR2, FRMD6, TRIP10, RAB13, SMTN, MARK2, EHD2, SNTB1, DENND4C, STARD13, TAOK1, SCRIB, RALGPS2, MARK3, ARHGEF40, GEM, MYO9A, DOCK9, TJP2, RIPK2, TSC2, ARHGAP29, APC, SGMS2, TRIM28, STK10, INPPL1, PPP1R12A, MYLK, PKP4, PRP4K, PTPRA, HIPK3, RBM26, PTPN1, ABI1, SPAG9, GRB2, RRAGD, PTPN14, TUBB, GSK3B, TRIO, PIK3C2A, NF1, TNK2, BCAR3, FGFR1, RANBP1, EPHB4, DOCK1, PIK3CA, NBN, RAB2B
Candidate Mus musculus genes, from OCR of the figure and alias matching: Axl, Egfr, tk, Th, Lpxn, Rplp2, Dpysl3, Arhgef17, Hsf1, Zc3hav1, Sipa1l1, Kif23, Dock7, Ptk2, Cpeb4, Rbm17, Scaf1, Cdc42ep2, Afap1, Apbb1ip, Ssh3, Flot2, Actg1, Arhgef7, Arhgap31, Myh10, Pxn, Rbm15b, Arhgef2, Leo1, Pnn, Peak1, Slk, Nedd9, Dapk3, Nucleolin, Anln, Rab10, Coro1c, Dst, Epb41l2, Vcl, Pcbp1, Dock2, Abl1, Clasp1, Sorbs2, Ahnak, Palld, Actn3, Zyx, Rbbp6, Lmod1, Enah, Akap12, Nup153, Limd1, Adar, Arap1, Atxn2l, Rps27, Denr, Synpo2, Crk, Vim, Larp6, Sorbs3, Cass4, Plec, Phactr4, Sntb2, Lpp, Svil, Marcks, Iws1, Smg1, Rplp0, Sdcbp, Fyn, Lasp1, Fat1, Wasl, Ntrk3, Arhgap35, Ophn1, Phactr2, Frmd6, Trip10, Rab13, Smtn, Mark2, Ehd2, Sntb1, Dennd4c, Stard13, Taok1, Scrib, Ralgps2, Mark3, Arhgef40, Gem, Myo9a, Dock9, Tjp2, Ripk2, Tsc2, Arhgap29, Apc, Sgms2, Trim28, Stk10, Inppl1, Ppp1r12a, Mylk, Pkp4, Prpf4b, Ptpra, Hipk3, Rbm26, Ptpn1, Abi1, Spag9, Grb2, Rragd, Ptpn14, Gsk3b, Trio, Pik3c2a, Nf1, Tnk2, Bcar3, Fgfr1, Ranbp1, Mapk10, Ephb4, Dock1, Pik3ca, Nbn, Rab2b

Caption: a Dot plot representation of top ten significantly enriched KEGG pathways of GAS6-regulated phosphoproteins at three different time points of stimulation. Circle sizes represent the number of regulated phosphoproteins associated with the specific pathway, and the color of the circle represents the significant adjusted P value. b Protein–protein interaction network analysis of GAS6-modulated (red nodes) and unmodulated phosphoproteins (black nodes). Surrounding subnetworks in zoom boxes highlight the selected and relevant functions of modulated phosphoproteins. Node sizes represent the number of significantly modulated phosphosites. c A Venn diagram comparing the number of AXL phospho-modulated proteins detected vs. the EGFR phospho-modulated proteins. d Dot plot representation of the significantly enriched KEGG pathways of GAS6-regulated phosphoproteins and EGF-regulated phosphoproteins. Circle sizes represent the number of regulated phosphoproteins associated with the specific pathway, and the color of the circle represents the significant adjusted P value.
